# RSK group

Organism: Gallus gallus
Source: Phospho.ELM

Substrates and sites (1):
- P23913: S76 QSSSSSPSRRSRSRSRSRSPG; S78 SSSSPSRRSRSRSRSRSPGRP; S80 SSPSRRSRSRSRSRSPGRPAK; S82 PSRRSRSRSRSRSPGRPAKGR; S84 RRSRSRSRSRSPGRPAKGRRR; PMID 9045635
